MNXR200557: reaction in the MetaNetX namespace

Reaction: Sugar phosphate (MNXM92665) [side 1] = Sugar phosphate (MNXM92665) [side 2]
Mass and charge balanced. Transport between compartments.
Compounds:
- Sugar phosphate (MNXM92665; keggC:C00934)

The same reaction in each source database:
- MetaCyc RXN0-7208: a sugar phosphate [inside] <=> a sugar phosphate [outside]
